Organism: Mus musculus
Source: TRRUST v2
Content: regulatory links found by sentence-based text mining and checked by hand

Activated targets (3):
- Met (met proto-oncogene, receptor tyrosine kinase): PMID 15339794
- Nfkbia (nuclear factor of kappa light polypeptide gene enhancer in B cells inhibitor, alpha): PMID 15788474
- Tgfb1 (transforming growth factor, beta 1): PMID 18762808

Repressed targets (4):
- Col1a2 (collagen, type I, alpha 2): PMID 16126788
- Smad3 (SMAD family member 3): PMID 19995910
- Tnfsf13b (tumor necrosis factor (ligand) superfamily, member 13b): PMID 18334541
- Vegfa (vascular endothelial growth factor A): PMID 17053163

Targets, direction not stated (1):
- Glb1 (galactosidase, beta 1): PMID 17306381

Transcription factor: Smad7 (SMAD family member 7)
